Reaction: (S)-4,5-dihydroxypentane-2,3-dione (MNXM1108056) = 4-hydroxy-5-methyl-3-furanone (MNXM1370623) + H2O (WATER)
Mass and charge balanced.
Compounds:
- (S)-4,5-dihydroxypentane-2,3-dione (MNXM1108056; chebi:29484), C5H8O4, charge 0, SMILES CC(=O)C(=O)[C@@H](O)CO
- 4-hydroxy-5-methyl-3-furanone (MNXM1370623; chebi:74456), C5H6O3, charge 0, SMILES CC1=C(O)C(=O)CO1
- H2O (WATER; mnx:WATER), H2O, charge 0, SMILES [H]O[H]

The same reaction in each source database:
- BiGG: H2O H2O + 4-hydroxy-5-methyl-3(2H)-furanone = 4,5-dihydroxy-2,3-pentanedione

Names: 4,5-dihydroxy-2,3-pentanedione cyclization (spontaneous)

Source identifiers: BiGG DHPTDCs
MetaNetX MNXR192414
